ARVCF: pathway-derived functional interactions
Reactome functional interaction network. Organism: Homo sapiens.

ARVCF is acted on by [expression control] BCL3.